Cysteine Metabolism in Komagataella pastoris
Subsystem of Torres2019 - Contextualized P. pastoris GSMM under glucose growth and various oxygenation levels (BioModels MODEL1910040001), a genome-scale metabolic model of Komagataella pastoris. It holds 7 reactions and 8 genes.

- H+ + ADP + Sulfate ⇌ Phosphate + Adenosine 5'-phosphosulfate in the cytosol. sulfate adenylyltransferase (ADP) (EC 2.7.7.5), encoded by COBRAProtein147 [PAS_chr1-1_0323].
- ATP + Adenosine 5'-phosphosulfate → H+ + ADP + 3'-Phosphoadenylyl sulfate in the cytosol. adenylyl-sulfate kinase (EC 2.7.1.25), encoded by COBRAProtein656 [PAS_chr3_0667].
- 3'-Phosphoadenylyl sulfate + Reduced thioredoxin → 2 H+ + Adenosine 3',5'-bisphosphate + Sulfite + Oxidized thioredoxin in the cytosol. phosphoadenylyl-sulfate reductase (thioredoxin) (EC 1.8.4.8), encoded by COBRAProtein255 [PAS_chr4_0284].
- H2O + Adenosine 3',5'-bisphosphate → Phosphate + AMP in the cytosol. 3',5'-bisphosphate nucleotidase (EC 3.1.3.7), encoded by COBRAProtein370 [PAS_chr2-1_0547].
- 5 H+ + 3 NADPH + Sulfite → 3 H2O + 3 NADP + Hydrogen sulfide in the cytosol. sulfite reductase (NADPH2) (EC 1.8.1.2), encoded by COBRAProtein944 [PAS_chr4_0369] or COBRAProtein943 [PAS_chr3_1084].
- O-Acetyl-L-serine + Hydrogen sulfide → H+ + Acetate + L-Cysteine in the cytosol. cysteine synthase (EC 2.5.1.47), encoded by COBRAProtein737 [PAS_chr1-3_0273].
- H+ + ATP + Sulfate → Diphosphate + Adenosine 5'-phosphosulfate in the cytosol. sulfate adenylyltransferase (EC 2.7.2.4), encoded by COBRAProtein927 [PAS_chr1-4_0253].